# NFKBIA
Type: protein
Organism: Homo sapiens
Identifier: P25963
Protein name: NF-kappa-B inhibitor alpha

Curated causal relations that act on it:
- ANXA3 (Annexin A3) up-regulates the activity of NFKBIA (indirect).
  Evidence (PMID 27995049; Homo sapiens, A-549 cell): We also investigated the potential regulation of cancer-associated signaling pathways by Anxa3 through screening for the altered expression of some common signaling molecules after Anxa3 downregulation. Decreased phosphorylation of MEK1/2, ERK1/2, Akt, and IκBα was detected after downregulating Anxa3 expression in A549 cells.
- CASP3 (Caspase-3) stabilizes NFKBIA by cleavage.
  Evidence (PMID 9367996; in vitro): The cell-death protease cpp32 (caspase-3) in vitro specifically cleaved chicken and human ikappab-alpha at a conserved asp-ser sequence.Therefore, cleavage of I_B-_ by a CPP32-like protease could create what is sometimes called a super-repressor form of I_B-_ (20). That is, cleavage by CPP32 would block the ability of I_B-_ to undergo signal-induced degradation by removing the sites of signal-induced ubiquitination and by likely disrupting the ability of I_B-_ to become phosphorylated at critical Ser residues.
- Caspase 3 complex (complex: CASP3) stabilizes NFKBIA by cleavage.
  Evidence (PMID 9367996; in vitro): The cell-death protease cpp32 (caspase-3) in vitro specifically cleaved chicken and human ikappab-alpha at a conserved asp-ser sequence.Therefore, cleavage of I_B-_ by a CPP32-like protease could create what is sometimes called a super-repressor form of I_B-_ (20). That is, cleavage by CPP32 would block the ability of I_B-_ to undergo signal-induced degradation by removing the sites of signal-induced ubiquitination and by likely disrupting the ability of I_B-_ to become phosphorylated at critical Ser residues.
- PTPN13 (Tyrosine-protein phosphatase non-receptor type 13) stabilizes NFKBIA by dephosphorylation at Tyr42 (DSMKDEEyEQMVKEL).
  Evidence (PMID 11106428; Homo sapiens, HEK-293 cell): Identification of IkappaBalpha as a substrate of Fas-associated phosphatase-1 A full-length FAP-1 protein preferentially dephosphorylates Tyr-42 of IkBa Moreover, other studies have shown that tyrosine phosphorylation of IkBa on Tyr-42 (which occurs with Fas ligand binging) protected against inducible degradation both in vitro [30] and in vivo [38]
- AURKC (Aurora kinase C) up-regulates the activity of NFKBIA by phosphorylation at Ser32 (LLDDRHDsGLDSMKD).
  Evidence (PMID 29050234; Homo sapiens): AURKC directly induces IkappaBalpha activation via an interaction between the two proteins, leading to phosphorylation of IkappaBalpha. AURKC phosphorylates IkappaBalpha on S32 and binds its ankyrin repeat domain.
- RPS6KA1 (Ribosomal protein S6 kinase alpha-1) up-regulates the activity of NFKBIA by phosphorylation at Ser32 (LLDDRHDsGLDSMKD).
  Evidence (PMID 10398585; Homo sapiens): Mitogen activated ribosomal S6 kinase (p90 rsk1) phosphorylates IkappaBalpha at S32, binds IkappaBalpha in vivo, and overexpression of dominant negative p90 rsk1 inhibits degradation of IkappaBalpha in response to TPA.
- UBE2E3 (Ubiquitin-conjugating enzyme E2 E3) stabilizes NFKBIA by sumoylation at Lys21 (EGPRDGLkKERLLDD).
  Evidence (PMID 10582246; Homo sapiens, HEK-293 cell, HeLa cell): In the presence of an E1 SUMO-1-activating enzyme, Ubch9 conjugated SUMO-1 to IkappaBalpha primarily on K21, which is also utilized for ubiquitin modification. Thus, SUMO-1-modified IkappaBalpha cannot be ubiquitinated and is resistant to proteasome-mediated degradation.
- NR3C1 (Glucocorticoid receptor) increases the expression of NFKBIA by transcriptional regulation (indirect).
  Evidence (PMID 7569975; Homo sapiens): Here it is shown that the synthetic glucocorticoid dexamethasone induces the transcription of the IKBc gene, which results in an increased rate of IKBa protein synthesis
- MAP3K7 (Mitogen-activated protein kinase kinase kinase 7) destabilizes NFKBIA (indirect).
  Evidence (PMID 9480845; Homo sapiens, HeLa cell): Overexpression of tak1 together with its activator protein, tak1 binding protein 1 (tab1), induced the nuclear translocation of nf-kappa b p50/p65 heterodimer accompanied by the degradation of i kappa b alpha and i kappa b beta, and the expression of kappa b-dependent reporter gene.
- PCSK7 (Proprotein convertase subtilisin/kexin type 7) down-regulates NFKBIA (indirect).
  Evidence (PMID 14767066; Mus musculus, C2C12 cell, myoblast, muscle, skeletal muscle): The levels of ikb_? Where reduced in cells overexpressing mkk6 [] these results indicated that mkk6 was able to promote the degradation of the NF-kappaB inhibitor, in a p38-dependent manner.
- TNFRSF1A (Tumor necrosis factor receptor superfamily member 1A) destabilizes NFKBIA (indirect).
  Evidence (PMID 21232017; Mus musculus, MEF cell, macrophage): Tnfr1-induced phosforylation and degradarionn of ikb are almost completely abolished in tradd-deficient mefs,these hallmarks of classical nf-kn signaling are only attenuated in tradd-deficient macrophage.
- PTPN1 (Tyrosine-protein phosphatase non-receptor type 1) down-regulates NFKBIA by dephosphorylation at Tyr42 (DSMKDEEyEQMVKEL).
  Evidence (PMID 8940099; Homo sapiens): Ptp1b is able to dephosphorylate phosphorylated-tyr-42 on ikappabalpha
- BPLF1 (Large tegument protein deneddylase, Human herpesvirus 4 strain B95-8) down-regulates the activity of NFKBIA by deubiquitination.
  Evidence (PMID 24586164; Homo sapiens): In the current study, we have found that BPLF1 interferes with innate immune activation by targeting multiple intermediates along the TLR signal transduction pathway, including TRAF6, NEMO, and IκBα. BPLF1 can remove ubiquitin tags from proteins in the TLR signaling cascade. This inhibits TLR signaling and decreases the expression of immune response genes.
- AURKA (Aurora kinase A) down-regulates the activity of NFKBIA by phosphorylation at Ser32 (LLDDRHDsGLDSMKD).
  Evidence (PMID 23993973; Homo sapiens): The results of the in vitro kinase assay, using purified human recombinant AURKA and IkappaBalpha proteins, confirmed that AURKA can directly phosphorylate IkappaBalpha (Ser32) at a concentration as low as 2.5 ng/mul (XREF_FIG). While an earlier study suggested that AURKA down-regulates IkappaBalpha indirectly through activation of the PI3K and AKT pathway 35, our data demonstrate, for the first time, that AURKA directly binds and phosphorylates the IkappaBalpha subunit, leading to activation of NF-kappaB.
- CHUK (Inhibitor of nuclear factor kappa-B kinase subunit alpha) destabilizes NFKBIA by phosphorylation at Ser36 (RHDSGLDsMKDEEYE), Ser32 (LLDDRHDsGLDSMKD); acting in IKK-complex.
  Evidence (PMID 9346241; Homo sapiens, HeLa cell): We described the purification of a 900 kda protein kinase complex, the ikb kinase (ikk), that phosphorylates ikbalfa and ikbbeta at the sites that mediate their ubiquitination and degradation
- CSNK2A1 (Casein kinase II subunit alpha) down-regulates NFKBIA by phosphorylation at Ser293 (EESYDTEsEFTEFTE), Ser288 (PESEDEEsYDTESEF), Thr291 (EDEESYDtESEFTEF), Ser283 (NLQMLPEsEDEESYD).
  Evidence (PMID 8622692; Homo sapiens, T-lymphocyte): Casein kinase ii phosphorylates i kappa b alpha at s-283, s-289, s-293, and t-291 and is required for its degradation.
- CSNK2A1 (Casein kinase II subunit alpha) destabilizes NFKBIA by phosphorylation at Ser36 (RHDSGLDsMKDEEYE), Ser32 (LLDDRHDsGLDSMKD).
  Evidence (PMID 10398585): Serine 32 and serine 36 of IkappaBalpha are directly phosphorylated by protein kinase CKII in vitro Phosphorylation of IkappaBalpha at serine 32 (S32) and serine 36 (S36) is necessary for this stimuli-induced degradation
- EIF2AK2 (Interferon-induced, double-stranded RNA-activated protein kinase) destabilizes NFKBIA by phosphorylation at Ser32 (LLDDRHDsGLDSMKD).
  Evidence (PMID 10723127): As described for other stimuli, following pIC treatment, PKR phosphorylates the NF-kappa B inhibitor I kappa B alpha at serine 32 before degradation.
- IKBKB (Inhibitor of nuclear factor kappa-B kinase subunit beta) down-regulates the activity of NFKBIA by phosphorylation; acting in IKK-complex.
  Evidence (PMID 21232017; Mus musculus, MEF cell, macrophage): Tak1 become activated and then phosphorilates and activates ikk2 which in turn now phosphorylates ikba, marking it for k48-ubiquitination and proteasomal degradation
- IKBKB (Inhibitor of nuclear factor kappa-B kinase subunit beta) destabilizes NFKBIA by phosphorylation at Ser32 (LLDDRHDsGLDSMKD), Ser36 (RHDSGLDsMKDEEYE).
  Evidence (PMID 11815618): Nuclear factor-kappaB activation depends on phosphorylation and degradation of its inhibitor protein, IkapapB. The phosphorylation of I_Balpha on Ser32 and Ser36 is initiated by an IkapapB kinase (IKK) complex that includes a catalytic heterodimer composed of I_B kinase 1 (IKK-1) and IkapapB kinase 2 (IKK-2) as well as a regulatory adaptor subunit, NF-kappaB essential modulator.
- IKBKE (Inhibitor of nuclear factor kappa-B kinase subunit epsilon) destabilizes NFKBIA by phosphorylation at Ser36 (RHDSGLDsMKDEEYE).
  Evidence (PMID 20717897; Homo sapiens, macrophage): The activated ikk complex then phosphorylates ikbalfa (an inhibitor of nf-kb) thereby targeting it for ubiquitination and proteasomal degradation.
  Evidence (PMID 11815618): Nuclear factor-kappaB activation depends on phosphorylation and degradation of its inhibitor protein, IkapapB.  TBK-1 and IKK-i phosphorylate Ser36 of IkappaBalpha.
- IKBKG (NF-kappa-B essential modulator) down-regulates the activity of NFKBIA by phosphorylation at Ser32 (LLDDRHDsGLDSMKD).
  Evidence (PMID 18412279; Homo sapiens, PBMC cell line): IκB components are phosphorylated on two amino-terminal serine residues by the IκB kinase (IKK) complex, composed of two catalytic proteins, IKKα and IKKβ, and the regulatory subunit IKKγ (NEMO, IKBKG). This modification targets IκB for degradation by the proteasome, allowing the release and nuclear translocation of NF-κB.
- IKK-complex (complex: IKBKB, CHUK, IKBKG) down-regulates NFKBIA by phosphorylation at Ser32 (LLDDRHDsGLDSMKD), Ser36 (RHDSGLDsMKDEEYE).
  Evidence (PMID 9346241; Homo sapiens): We described the purification of a 900 kda protein kinase complex, the ikb kinase (ikk), that phosphorylates ikbalfa and ikbbeta at the sites that mediate their ubiquitination and degradation
  Evidence (PMID 21232017; Homo sapiens): Tak1 become activated and then phosphorilates and activates ikk2 which in turn now phosphorylates ikba, marking it for k48-ubiquitination and proteasomal degradation
- IKK-complex (complex: IKBKB, CHUK, IKBKG) destabilizes NFKBIA by phosphorylation at Ser36 (RHDSGLDsMKDEEYE).
  Evidence (PMID 9346241; Homo sapiens, HeLa cell): We described the purification of a 900 kda protein kinase complex, the ikb kinase (ikk), that phosphorylates ikbalfa and ikbbeta at the sites that mediate their ubiquitination and degradation
- LCK (Tyrosine-protein kinase Lck) destabilizes NFKBIA by phosphorylation at Tyr42 (DSMKDEEyEQMVKEL).
  Evidence (PMID 14534291): Loss of tyrosine kinase p56lck in Jurkat cells abolished NFkappaB activation and partially suppressed and delayed phosphorylation of Tyr-42 of IkappaB upon pervanadate treatment.  Transfection of these cells with wild type Lck but not with mutant Lck F394 followed by H/R induces the tyrosine phosphorylation of inhibitor of nuclear factor kappaB (IkappaBalpha) and transcriptional activation of NFkappaB, and these are inhibited by Lck inhibitors
- RPS6KA2 (Ribosomal protein S6 kinase alpha-2) down-regulates NFKBIA by phosphorylation at Ser32 (LLDDRHDsGLDSMKD).
  Evidence (PMID 20385620; Homo sapiens): Rsk2 is activated by treatment with tumor necrosis factor-alfa (tnf-alfa) and directly phosphorylates ikbalfa at ser-32, leading to ikbalfa degradation.
- RPS6KA3 (Ribosomal protein S6 kinase alpha-3) destabilizes NFKBIA by phosphorylation at Ser32 (LLDDRHDsGLDSMKD).
  Evidence (PMID 20385620; Homo sapiens): Here, we show that RSK2 is activated by treatment with tumor necrosis factor-alpha (TNF-alpha) and directly phosphorylates IkappaBalpha at Ser 32, leading to IkappaBalpha degradation.
- SRC (Proto-oncogene tyrosine-protein kinase Src) destabilizes NFKBIA by phosphorylation at Tyr42 (DSMKDEEyEQMVKEL).
  Evidence (PMID 9792645; Homo sapiens): C-src phosphorylates IkappaB On tyrosine 42 NF-kappaB is sequestered in the cytosol by IkappaBalpha and, in most cells, released upon serine phosphorylation of this inhibitory protein which then undergoes rapid, ubiquitin-dependent degradation.
- TBK1 (Serine/threonine-protein kinase TBK1) destabilizes NFKBIA by phosphorylation at Ser36 (RHDSGLDsMKDEEYE).
  Evidence (PMID 11815618; Homo sapiens): Nuclear factor-kappaB activation depends on phosphorylation and degradation of its inhibitor protein, IkapapB. TBK-1 and IKK-i phosphorylate Ser36 of IkappaBalpha.
- G3BP2 (Ras GTPase-activating protein-binding protein 2) down-regulates the activity of NFKBIA by relocalization.
  Evidence (PMID 10969074; Homo sapiens, HeLa cell): IkappaBalpha interacts with G3BP2 both in vivo and in vitrothrough the IkappaBalpha CRS. Overexpression of G3BP2 directly promotes retention of IkappaBalpha in the cytoplasm.
- ZBTB20 (Zinc finger and BTB domain-containing protein 20) represses the expression of NFKBIA by transcriptional regulation.
  Evidence (PMID 23776228; Homo sapiens, HEK-293 cell): ChIP and next generation high-throughput DNA sequencing assay showed that ZBTB20 specifically bound to IκBα gene promoter (+1 to +60 region) after TLR activation. ZBTB20 could inhibit IκBα gene transcription, govern IκBα protein expression, and then promote NF-κB activation. Therefore, transcriptional repressor ZBTB20 is needed to promote full activation of TLR signaling and TLR-triggered innate immune response by selectively suppressing the suppressor IκBα gene transcription.
- FBXW11 (F-box/WD repeat-containing protein 11) down-regulates NFKBIA by ubiquitination at Lys22 (GPRDGLKkERLLDDR), Lys21 (EGPRDGLkKERLLDD).
  Evidence (PMID 7479976; Homo sapiens): Here we provide evidence that lysine residues 21 and 22 serve as the primary sites for signal-induced ubiquitination of i kappa b alpha.
  Evidence (PMID 9990853; Homo sapiens): We report here the identification of an ikappab-ubiquitin (ub) ligase complex containing the f-box/wd40-repeat protein, beta-trcp, a vertebrate homolog of drosophila slimb. beta-trcp binds to ikappabalpha only when the latter is specifically phosphorylated by an ikappab kinase complex. here we provide evidence that lysine residues 21 and 22 serve as the primary sites for signal-induced ubiquitination of i kappa b alpha.
- RNF7 (RING-box protein 2) down-regulates the activity of NFKBIA by ubiquitination.
  Evidence (PMID 23136067; Homo sapiens): SAG (Sensitive to Apoptosis Gene), also known as RBX2 (RING box protein 2), ROC2 (Regulator of Cullins 2), or RNF7 (RING Finger Protein 7), was originally cloned in our laboratory as a redox inducible antioxidant protein and later characterized as the second member of the RBX/ROC RING component of the SCF (SKP1-CUL-F-box Proteins) E3 ubiquitin ligase. by forming a complex with other components of the SCF E3 ligase, SAG promotes ubiquitination and degradation of a number of protein substrates, including c-JUN, DEPTOR, HIF-1α, IκBα, NF1, NOXA, p27, and procaspase-3, thus regulating various signaling pathways and biological processes.